MNXR110737: 1-nitro-5-hydroxy-6-glutathionyl-5,6-dihydronaphthalene glutathione-lyase (epoxide-forming)

Reaction: 1-Nitro-5-hydroxy-6-glutathionyl-5,6-dihydronaphthalene = H(+) + 1-Nitronaphthalene-5,6-oxide + glutathione
Mass and charge balanced.
Compounds:
- 1-Nitro-5-hydroxy-6-glutathionyl-5,6-dihydronaphthalene (MNXM1104938; chebi:34101), C20H24N4O9S, charge 0, SMILES N[C@@H](CCC(=O)N[C@@H](CSC1C=CC2=C(C=CC=C2[N+](=O)[O-])C1O)C(=O)NCC(=O)O)C(=O)O
- H(+) (MNXM1; mnx:PROTON), H, charge 1, SMILES [H+]
- 1-Nitronaphthalene-5,6-oxide (MNXM4239; chebi:34105), C10H7NO3, charge 0, SMILES O=[N+]([O-])C1=CC=CC2=C1C=CC1OC21
- glutathione (MNXM490899; chebi:57925), C10H16N3O6S, charge -1, SMILES [NH3+][C@@H](CCC(=O)N[C@@H](CS)C(=O)NCC(=O)[O-])C(=O)[O-]
EC numbers: 2.5.1.18 (glutathione transferase)

The same reaction in each source database:
- KEGG R07025 (1-nitro-5-hydroxy-6-glutathionyl-5,6-dihydronaphthalene glutathione-lyase (epoxide-forming)): 1-Nitronaphthalene-5,6-oxide + Glutathione <=> 1-Nitro-5-hydroxy-6-glutathionyl-5,6-dihydronaphthalene
- ModelSEED rxn04832 (1-nitro-5-hydroxy-6-glutathionyl-5,6-dihydronaphthalene glutathione-lyase (epoxide-forming); 1-Nitronaphthalene-5,6-oxide:glutathione R-transferase; R07025): GSH + 1-Nitronaphthalene-5,6-oxide = 1-Nitro-5-hydroxy-6-glutathionyl-5,6-dihydronaphthalene
- VMH HMR_7079: h + Reduced glutathione + 1-Nitronaphthalene-5,6-Oxide => 1-Nitro-5-Hydroxy-6-Glutathionyl-5,6-Dihydronaphthalene
